Reaction class: C1c-C5a:*-*:C1a+C6a+O2a-C1a+C6a+O5a; O2a-O5a:C8y-*:C1c-C5a
KEGG reaction class RC03193 (atom-type changes at the reaction centre, the different atoms and the matched atoms)

[Substrate-product pairs]
- Pyruvate / Mecoprop-P
- Pyruvate / (R)-(2,4-Dichlorophenoxy)propanoate
- Pyruvate / (S)-2-(4-Chloro-2-methylphenoxy)propanoate
- Pyruvate / (S)-(2,4-Dichlorophenoxy)propanoate

[Reactions]
- (S)-(2,4-Dichlorophenoxy)propanoate + 2-Oxoglutarate + Oxygen <=> 2,4-Dichlorophenol + Pyruvate + Succinate + CO2 (R10487)
- (S)-2-(4-Chloro-2-methylphenoxy)propanoate + 2-Oxoglutarate + Oxygen <=> 4-Chloro-2-methylphenol + Pyruvate + Succinate + CO2 (R10527)
- Mecoprop-P + 2-Oxoglutarate + Oxygen <=> 4-Chloro-2-methylphenol + Pyruvate + Succinate + CO2 (R10539)
- (R)-(2,4-Dichlorophenoxy)propanoate + 2-Oxoglutarate + Oxygen <=> 2,4-Dichlorophenol + Pyruvate + Succinate + CO2 (R10542)
